Compound: 2,6-Dichloroindophenol
KEGG compound C00102
Also called: 2,6-Dichlorophenolindophenol; DCIP

Properties:
* Formula: C12H7Cl2NO2
* Exact mass: 266.9854
* Mol weight: 268.09

Cross-references:
* CAS: 956-48-9
* PubChem: 3402
* ChEBI: 945
* J-GLOBAL: J227.502C
